GPX1 (Saccharomyces cerevisiae): relations recorded in KEGG
These relations were computed from reaction records, so a cited paper may support only one of the underlying steps.

GPX1 catalyses a step that follows the step catalysed by BAT1; GLO1.
GPX1 controls consumption of hydrogen peroxide [PMID 807573, 3457020, 3619451, 3693360, 8428933, 9639555 and 9 more].